# Nitrosobenzene
KEGG compound C06876

Properties:
  Formula: C6H5NO
  Exact mass: 107.0371
  Mol weight: 107.11

Reactions:
  Nitrosobenzene + NADPH + H+ <=> Hydroxylaminobenzene + NADP+ (R05400, EC 1.7.1.16)
  Nitrobenzene + NADPH + H+ <=> Nitrosobenzene + NADP+ + H2O (R05401, EC 1.7.1.16)

Pathways:
  Aminobenzoate degradation (map00627)
  Microbial metabolism in diverse environments (map01120)

Cross-references:
  CAS: 586-96-9
  PubChem: 9093
  ChEBI: 27986
  PDB-CCD: NBE[PDBj]
  J-GLOBAL: J71.610C
